OptFlux repository model iAbaylyiV4: glycerol-3-phosphate to cytochrome bo oxidase electron transfer
Organism: Acinetobacter baylyi ADP1
1 reaction and 1 gene.
The model file names no subsystems; reactions are grouped by the subsystem or pathway that their identifiers have in BiGG, VMH, KEGG or MetaCyc, so a group may be only a fragment of its pathway.

1. glycerol-3-phosphate dehydrogenase (GLYC3PDEHYDROG-RXN)
   fad + glycerol-3-phosphate => fadh2 + dihydroxy-acetone-phosphate  (cytosol)
   Genes: glpD [ACIAD2844]